lysophospholipase
KEGG ortholog K01048
Symbol: pldB
EC: 3.1.1.5

Pathways:
* Glycerophospholipid metabolism (map00564)

Functional classification:
* Enzymes > 3. Hydrolases > 3.1  Acting on ester bonds > 3.1.1  Carboxylic-ester hydrolases > 3.1.1.5  lysophospholipase

Genes in model organisms:
* Escherichia coli K-12 MG1655: pldB
* Bacillus subtilis subsp. subtilis 168: ytpA

Cross-references:
* COG: COG2267
* GO: 0004622

References:
* Kobayashi T et al. Nucleotide sequence of the pldB gene and characteristics of deduced amino acid sequence of lysophospholipase L2 in Escherichia coli. J Biochem 98:1017-25 (1985) PMID:3908445
* Karasawa K and Nojima S. Lysophospholipases from Escherichia coli. Methods Enzymol 197:437-45 (1991) PMID:1646933
